Pathway: CTP biosynthesis via de novo pathway
Organism: Nitratidesulfovibrio vulgaris (strain DP4) (Desulfovibrio vulgaris)

Class: Pyrimidine metabolism

Sub-pathway: UDP from UMP (UMPK route)
Step 1 of 1: Uridylate kinase, gene pyrH (Dvul_2111), UniProt A1VFB1, EC 2.7.4.22
  UMP + ATP = UDP + ADP [RHEA:24400]
  Regulation: Inhibited by UTP.
  Location: Cytoplasm
  Function: Catalyzes the reversible phosphorylation of UMP to UDP.
  Evidence for the pathway: by sequence model

Sub-pathway: CTP from UDP
Step 2 of 2: CTP synthase, gene pyrG (Dvul_1511), UniProt A1VDL2, EC 6.3.4.2
  UTP + L-glutamine + ATP + H2O = CTP + L-glutamate + ADP + phosphate + 2 H(+) [RHEA:26426]
  L-glutamine + H2O = L-glutamate + NH4(+) [RHEA:15889]
  UTP + NH4(+) + ATP = CTP + ADP + phosphate + 2 H(+) [RHEA:16597]
  Regulation: Allosterically activated by GTP, when glutamine is the substrate; GTP has no effect on the reaction when ammonia is the substrate. The allosteric effector GTP functions by stabilizing the protein conformation that binds the tetrahedral intermediate(s) formed during glutamine hydrolysis. Inhibited by the product CTP, via allosteric rather than competitive inhibition.
  Function: Catalyzes the ATP-dependent amination of UTP to CTP with either L-glutamine or ammonia as the source of nitrogen. Regulates intracellular CTP levels through interactions with the four ribonucleotide triphosphates.
  Evidence for the pathway: by sequence model
